MNXR151331: abieta-7,13-dien-18-ol hydroxylase

Reaction: abieta-7,13-dien-18-al + O2 + NADPH = NADP(+) + abieta-7,13-dien-18-oate + 2 H2O
Not balanced or not checked.
Compounds:
- abieta-7,13-dien-18-al (MNXM490943; chebi:29509), C20H30O, charge 0, SMILES CC(C)C1=CC2=CC[C@@H]3[C@](C)(CCC[C@@]3(C)C=O)[C@H]2CC1
- O2 (MNXM735438; chebi:15379), O2, charge 0, SMILES O=O
- NADPH (MNXM738702; chebi:57783), C21H26N7O17P3, charge -4, SMILES NC(=O)C1=CN([C@@H]2O[C@H](COP(=O)([O-])OP(=O)([O-])OC[C@H]3O[C@@H](N4C=NC5=C4N=CN=C5N)[C@H](OP(=O)([O-])[O-])[C@@H]3O)[C@@H](O)[C@H]2O)C=CC1
- NADP(+) (MNXM5; chebi:58349), C21H25N7O17P3, charge -3, SMILES NC(=O)C1=CC=C[N+]([C@@H]2O[C@H](COP(=O)([O-])OP(=O)([O-])OC[C@H]3O[C@@H](N4C=NC5=C4N=CN=C5N)[C@H](OP(=O)([O-])[O-])[C@@H]3O)[C@@H](O)[C@H]2O)=C1
- abieta-7,13-dien-18-oate (MNXM733987; chebi:35680), C20H29O2, charge -1, SMILES CC(C)C1=CC2=CC[C@@H]3[C@](C)(CCC[C@@]3(C)C(=O)[O-])[C@H]2CC1
- H2O (WATER; mnx:WATER), H2O, charge 0, SMILES [H]O[H]
EC numbers: 1.14.14.145 (abieta-7,13-dien-18-ol hydroxylase)

The same reaction in each source database:
- SABIO-RK 12876: H+ + NADPH + O2 + Abietadienal = 2 H2O + NADP+ + Abietate
